# ELOA
Organism: Homo sapiens

Complexes listed under this subunit:
- ELOA x4 [PDB; PDB:4hfx]
- HT_SC_Cluster265: YARS1, ELOA [Compleat]